Reaction: M_PPM_methoxy_mycolate__2_cyclopropanated_rings = M_Polyprenyl_mannose + Methoxy mycolate (2 cyclopropanated rings)
Not balanced or not checked.
Compounds:
- M_PPM_methoxy_mycolate__2_cyclopropanated_rings (MNXM12168; seedM:cpd16248)
- M_Polyprenyl_mannose (MNXM3301; seedM:cpd16246)
- Methoxy mycolate (2 cyclopropanated rings) (MNXM7522; biggM:mmycolate)

The same reaction in each source database:
- ModelSEED: methoxy mycolate (2 cyclopropanated rings) + M_Polyprenyl_mannose = M_PPM_methoxy_mycolate__2_cyclopropanated_rings

Names: PPM-mycolate-synthase; PPMMS2; PPM_mycolate_synthase

Source identifiers: ModelSEED rxn11360
MetaNetX MNXR136636
